Organism: Homo sapiens
Type: enzyme
Location: Cell membrane; Multi-pass membrane protein; Multi-pass membrane protein; Cell junction; synapse; postsynaptic cell membrane
General function: Involved in extracellular ligand-gated ion channel activity
Specific function: This is one of the several different receptors for 5- hydroxytryptamine (serotonin), a biogenic hormone that functions as a neurotransmitter, a hormone, and a mitogen. This receptor is a ligand-gated ion channel, which when activated causes fast, depolarizing responses in neurons. It is a cation-specific, but otherwise relatively nonselective, ion channel
Domains: Neur_chan_LBD (PF02931), Neur_chan_memb (PF02932)

Associated metabolites
Ondansetron; Serotonin; Ziprasidone (PMID 17848919); Mirtazapine (PMID 10446734, 10446735, 17587360, 8930006, 11752352, 11607047); Palonosetron (PMID 15232725, 11752352, 14640928, 16163194, 14635083, 15102873, 17106506, 19852528, 17026451, 14504060, 15139789, 14760130, 15378559); Cisapride (PMID 10328995, 1600046, 8093733, 9697104); Procaine (PMID 7539114, 11752352); Rocuronium (PMID 10648343); Dolasetron (PMID 11752352, 8141114, 7493546, 14635083, 14586600, 1397053, 9257083, 9341357, 9506240, 15740177); Granisetron (PMID 10412832, 10882387, 11814868, 11752352, 15740177, 12943486, 17093363, 17379085, 16044252); Alosetron (PMID 10354345, 14596662, 17138606, 11752352, 10848662, 10429744, 10776833, 11060667, 18555935, 20136586, 15061683); Memantine (PMID 11403963); Chloroprocaine (PMID 17139284, 17016423); Tubocurarine (PMID 10066903, 12243766, 16723497, 1691468, 7684066); Aripiprazole (PMID 17848919); Ethanol (PMID 19270242)

Gene Ontology
Component: postsynaptic membrane; integral to membrane; intrinsic to membrane; cell part; membrane part; membrane
Function: transmembrane transporter activity; substrate-specific transmembrane transporter activity; ion transmembrane transporter activity; ion channel activity; ligand-gated ion channel activity; extracellular ligand-gated ion channel activity; transporter activity
Process: establishment of localization; transport; ion transport

References
PMID 15489334, PMID 7565620, PMID 8848005, PMID 9928262, PMID 10670426, PMID 9950429, PMID 10521471, PMID 12867984, PMID 15809299, PMID 17392525, PMID 15293096, PMID 16487942

Protein: 5-hydroxytryptamine receptor 3A (gene HTR3A, UniProt P46098, HMDBP02917, locus 11q23.1); also called 5-HT-3, 5-HT3-A, 5-HT3A, 5-HT3R, 5-hydroxytryptamine receptor 3, Serotonin receptor 3A, Serotonin-gated ion channel receptor